Galactose metabolism in Pongo abelii (Sumatran orangutan) (Pongo pygmaeus abelii)

Class: Carbohydrate metabolism

Member: UDP-glucose 4-epimerase, gene GALE, UniProt Q5R8D0, EC 5.1.3.2, 5.1.3.7
  UDP-alpha-D-glucose = UDP-alpha-D-galactose [RHEA:22168]
  UDP-N-acetyl-alpha-D-glucosamine = UDP-N-acetyl-alpha-D-galactosamine [RHEA:20517]
  Cofactors: NAD(+)
Member: Galactose mutarotase, gene GALM, UniProt Q5R8U1, EC 5.1.3.3
  beta-D-galactose => alpha-D-galactose [RHEA:28675]
  alpha-D-glucose = beta-D-glucose [RHEA:10264]
  Location: Cytoplasm
  Function: Mutarotase that catalyzes the interconversion of beta-D-galactose and alpha-D-galactose during galactose metabolism. Beta-D-galactose is metabolized in the liver into glucose 1-phosphate, the primary metabolic fuel, by the action of four enzymes that constitute the Leloir pathway: GALM, GALK1 (galactokinase), GALT (galactose-1-phosphate uridylyltransferase) and GALE (UDP-galactose-4'-epimerase). Involved in the maintenance of the equilibrium between the beta- and alpha-anomers of galactose, therefore ensuring a sufficient supply of the alpha-anomer for GALK1. Also active on D-glucose although shows a preference for galactose over glucose.
  Evidence for the pathway: by similarity
